Pathway figure: Bioactive compounds as therapeutic modulators of metabolic syndrome: targeting inflammation and gut microbiota regulation
Paper: Bioactive compounds as therapeutic modulators of metabolic syndrome: targeting inflammation and gut microbiota regulation. Magdalene Eno Udobi, et al. Front Physiol. 2026 Apr 28;17(NA). PMC13160729, F4
Text mining of the figure suggests these Homo sapiens genes: IRF6, VEGFA, VEGFB, VEGFC, VEGFD, PGF, CHUK, IKBKB, IKBKG, IKBKE, TBK1, KEAP1, GABPA, NFE2L2, NFKB1, AKT1, AKT2, AKT3, SLCO6A1, GSTK1, GSTA1, GSTA2, GSTA3, GSTA4, GSTA5, GSTM1, GSTM2, GSTM3, GSTM4, GSTM5, GSTO1, GSTO2, GSTP1, GSTT1, GSTT2, GSTZ1, GSTT2B, TNF, IL6, IL1A, IL1B

Caption: Mechanistic pathways of food bioactives on gut microbiome, inflammation and metabolic syndrome
